Syndecan-2-mediated signaling events
Signed pathway graph from NCI-PID. Organism: Homo sapiens.

ERK1-2 activates or gives rise to (+) ERK1-2-active
PKC activates or gives rise to (+) SDC2
SDC2 activates or gives rise to (+) MAPK8
SDC2 promotes (+) determination of left/right symmetry (process); positive regulation of stress fiber formation (process)
Syndecan-2 dimer is a complex of EPHB2, SDC2
Syndecan-2 dimer promotes (+) dendrite morphogenesis (process)
Syndecan-2/Fibronectin is a complex of Fibronectin, SDC2
Syndecan-2/Fibronectin promotes (+) actin cytoskeleton reorganization (process)
Syndecan-2/Laminin alpha3 is a complex of Fibroblast, Laminin alpha3, SDC2
Syndecan-2/RACK1 is a complex of GNB2L1, RASA1, SDC2
FGFR/FGF/Syndecan-2 is a complex of FGFR/FGF, SDC2
Syndecan-2/IL8 is a complex of IL8, SDC2
Syndecan-2/IL8 promotes (+) angiogenesis (process)
Syndecan-2/MMP2 is a complex of MMP2, SDC2
Syndecan-2/MMP2 suppresses (-) Metastasis (process)
Syndecan-2/Neurofibromin is a complex of NF1, SDC2
Syndecan-2/Neurofibromin activates or gives rise to (+) PRKACA
Syndecan-2/CASK is a complex of CASK, SDC2
Syndecan-2/CASK/Protein 4.1 is a complex of EPB41, Syndecan-2/CASK
MAPK8 activates transcription of (+) BAX
BAX promotes (+) release of cytochrome c from mitochondria (process)
Syndecan-2/GM-CSF is a complex of Osteoblast, CSF2, SDC2
Syndecan-2/GM-CSF activates or gives rise to (+) ERK1-2-active
Syndecan-2/Kininogen is a complex of KNG1, SDC2
Syndecan-2/PKC delta is a complex of Osteosarcoma, PKC delta, SDC2
Caspase 3 (tetramer) is a complex of Syndecan-2/PKC delta, CASP3
Caspase 3 (tetramer) promotes (+) release of cytochrome c from mitochondria (process)
Syndecan-2/Ezrin is a complex of RHOA, EZR, SDC2
Syndecan-2/Syntenin/PI-4-5-P2 is a complex of PI-4-5-P2, SDCBP, SDC2
Syndecan-2/Syntenin/PI-4-5-P2 promotes (+) positive regulation of cell-cell adhesion (process)
Syndecan-2/TGFB1 is a complex of TGFB1, SDC2
Syndecan-2/TGFB1 promotes (+) extracellular matrix organization (process)
Syndecan-2/TACI is a complex of TNFRSF13B, SDC2
Syndecan-2/TACI promotes (+) calcineurin-NFAT signaling pathway (process)
Syndecan-2/Synbindin is a complex of TRAPPC4, SDC2
Syndecan-2/Caveolin-2/Ras is a complex of Transformation, HRAS, CAV2, SDC2
Syndecan-2/alpha2/beta1 Integrin is a complex of Fibroblast, LAMA1, Laminin alpha3, alpha2/beta1 Integrin, SDC2
alpha5/beta1 Integrin promotes (+) positive regulation of stress fiber formation (process)
SRC is released or formed from Syndecan-2/RACK1, Syndecan-2/RasGAP/Src
Syndecan-2/RasGAP/Src is a complex of SRC, Syndecan-2/RasGAP
Syndecan-2/RasGAP is a complex of HRAS, DNA mediated transformation, Syndecan-2/RasGAP/Src, GNB2L1, RASA1, SDC2

Genes (26): BAX, CASK, CASP3, CAV2, CSF2, CXCL8, EPB41, EPHB2, EZR, HRAS, KNG1, LAMA1, MAPK8, MMP2, NF1, PRKACA, PRRT2, RACK1, RASA1, RHOA, SDC2, SDCBP, SRC, TGFB1, TNFRSF13B, TRAPPC4